Organism: Homo sapiens
Source: UniProt keyword, keyword

Members (99):
- AHSA1, AHSA2P, ANG, BMX, BRF2, CASC3, CCDC88B, CHORDC1, CIRBP, CITED2, CREBRF, DAB2IP, DDIT3, DNAJB1, DNAJB4, DNAJC3, DUSP1, EIF2AK3, EIF2AK4, ERP44, FAM107A, FMN2, GCN1, GPR132, HAPSTR1, HIF3A, HIGD1A, HILPDA, HSF1, HSF2, HSF4, HSP90AA1, HSP90AA2P, HSP90AA4P, HSP90AA5P, HSP90AB1, HSP90AB2P, HSP90AB3P, HSP90AB4P, HSP90B2P, HSPA1A, HSPA1B, HSPA2, HSPA4, HSPA4L, HSPA6, HSPA7, HSPA8, HSPB1, HSPB2
- HSPB3, HSPB6, HSPB7, HSPB8, HSPB9, HSPE1, HSPH1, HYOU1, IER5, IFT25, IMPACT, KIN, MAFF, MANF, MAP2K4, MAP2K6, MAP2K7, MAP3K5, MAP3K7, MAP3K9, MAP4K2, MAPK11, MAPK12, MAPK13, MAPK14, MAPKAP1, NIBAN1, OXR1, PARK7, PIK3R1, PIK3R2, PPP1R15A, PRKCH, PYCR1, RBM3, RPS6KA1, RPS6KA3, RPS6KA4, RPS6KA5, RTN3, SERPINH1, SGK1, SYVN1, TENM1, TM7SF3, TMEM204, TRIB3, XBP1, ZC3H12A

Category: Stress response